HSD17B4 (Homo sapiens): relations recorded in Comparative Toxicogenomics Database
Gene-to-gene relations here were derived automatically, often by joining two papers through a shared chemical. They need not mean that one gene acts on the other.

HSD17B4 catalyses a step that follows the step catalysed by AKR1C3 [PMID 16054388, 19010312, 20036328]; ALPP [PMID 1495895, 16054388]; CGB3 [PMID 16054388, 19541795, 20667998, 21427060, 22429990]; CGB5 [PMID 16054388, 19541795, 20667998, 21427060, 22429990]; CGB8 [PMID 16054388, 19541795, 20667998, 21427060, 22429990]; CYP17A1 [PMID 15562394, 15640159, 15666818, 15934942, 16030167, 16054388 and 3 more]; CYP19A1 [PMID 9435150, 12568797, 16024248, 16030167, 16054388, 16569475 and 3 more]; CYP2C19 [PMID 9714305, 16054388]; CYP3A7 [PMID 15985487, 16054388]; FSHB [PMID 15070871, 16054388, 17028438, 18535249, 29273543]; HSD17B1 [PMID 16054388, 18855374]; HSD17B12 [PMID 16054388, 16166196, 17280614, 17641292]; HSD17B2 [PMID 16054388, 18855374]; HSD17B7 [PMID 16054388]; IGF2 [PMID 16054388, 24055520]; IL6 [PMID 16054388]; SHBG [PMID 16054388, 16926255]; STS [PMID 16054388]; TGFB1 [PMID 16054388, 18635743]; TNF [PMID 16030167, 16054388].
HSD17B4 catalyses a step that precedes the step catalysed by ABCB1 [PMID 15290871, 16054388]; ABCC3 [PMID 16054388, 35066093]; AKR1C3 [PMID 16054388, 19010312, 20036328]; CGB3 [PMID 16054388, 22429990]; CGB5 [PMID 16054388, 22429990]; CGB8 [PMID 16054388, 22429990]; COMT [PMID 16054388, 22285433]; CYP19A1 [PMID 9435150, 16024248, 16030167, 16054388, 16397352, 16569475 and 3 more]; CYP1A1 [PMID 10910964, 11186135, 15142886, 15377160, 15507517, 15805301 and 4 more]; CYP1A2 [PMID 10910964, 15961252, 16054388, 16790556]; CYP1B1 [PMID 10910964, 11074351, 15142886, 15285606, 15377160, 15507517 and 6 more]; CYP2C19 [PMID 9714305, 16054388]; CYP3A4 [PMID 2271712, 9047321, 9714305, 15845858, 16054388, 16790556]; CYP3A5 [PMID 15845858, 16054388]; CYP3A7 [PMID 15845858, 15937338, 15985487, 16041241, 16054388]; CYP7B1 [PMID 10588945, 16054388]; DHRS11 [PMID 16054388, 30926317]; FLG [PMID 16054388, 30245359]; FSHB [PMID 15781295, 16054388, 17028438, 18401014, 18535249, 18635743 and 6 more]; HADH [PMID 4452359, 6137188, 7567999, 7834997, 8962082, 10600649 and 2 more]; HSD17B1 [PMID 16054388, 18855374]; HSD17B12 [PMID 16054388, 16166196, 17280614, 17641292]; HSD17B2 [PMID 16054388]; HSD17B7 [PMID 16054388]; HSD3B1 [PMID 15261307, 16054388].
HSD17B4 catalyses a step that precedes the step catalysed by IGF2 [PMID 16054388, 24055520]; PAEP [PMID 16054388, 17649829]; PRL [PMID 2948424, 16054388]; SULT1A1 [PMID 11181495, 16054388, 16517757, 17433394]; SULT1A3 [PMID 11181495, 16054388]; SULT1E1 [PMID 8185618, 11301044, 16054388, 18161906, 19646966, 23959441]; SULT2A1 [PMID 10623578, 10752640, 14570759, 16054388, 19646966, 20102295 and 4 more]; SULT2B1 [PMID 9799594, 16054388]; TGFB1 [PMID 16054388, 18635743]; UGT1A1 [PMID 15117964, 15472229, 15593333, 15769885, 16051636, 16054388 and 6 more]; UGT1A10 [PMID 15117964, 15472229, 16054388]; UGT1A3 [PMID 15117964, 15472229, 16054388, 30776358]; UGT1A7 [PMID 15117964, 15502008, 16054388]; UGT1A8 [PMID 15117964, 15472229, 16054388, 17898154]; UGT1A9 [PMID 15472229, 16054388]; UGT2B7 [PMID 15472229, 16051636, 16054388, 17898154].
HSD17B4 changes the state of ABCG5 [PMID 16054388, 17055487]; ABCG8 [PMID 16054388, 17055487]; ACYP1 [PMID 16054388, 27156127]; ADORA1 [PMID 16054388, 19698761]; AGR2 [PMID 16054388, 20531310]; AGT [PMID 16054388, 19698761]; AHR [PMID 15026081, 16054388, 16489025, 16675542, 20436506, 20631324 and 3 more]; AICDA [PMID 16054388, 19139166]; AKT1 [PMID 16054388, 19435893]; APP [PMID 12182891, 16054388]; AR [PMID 12676605, 14565775, 14751673, 15597887, 15994348, 16054388 and 8 more]; ARF6 [PMID 16054388, 27156127]; ARNT [PMID 16054388, 16675542, 22071320, 22235307, 24299737]; ATP4A [PMID 16054388, 27156127]; BECN1 [PMID 16054388, 21034808]; BID [PMID 12574206, 16054388, 16413991, 19095654, 31278978]; BLOC1S1 [PMID 16054388, 29389661, 32088792]; BRCA1 [PMID 16054388, 16417649, 16489025, 20631324]; BRD8 [PMID 16054388, 29389661, 32088792]; BTRC [PMID 16054388, 26990689]; C2CD3 [PMID 16054388, 27156127]; CACNA1E [PMID 16054388, 23197648]; CACNB3 [PMID 16054388, 23197648]; CAD [PMID 16054388, 16675542]; CAPN1 [PMID 16054388, 24440569].
HSD17B4 changes the state of CARM1 [PMID 16054388, 20360387]; CASP3 [PMID 15615701, 16054388, 19095654, 19347870, 21732360, 24954032 and 2 more]; CASP9 [PMID 16054388, 33484789]; CATSPERE [PMID 16054388, 27156127]; CBX3 [PMID 16054388, 27156127]; CCDC158 [PMID 16054388, 27156127]; CCDC47 [PMID 16054388, 27156127]; CCL2 [PMID 10614622, 16054388]; CCN5 [PMID 16054388, 29389661]; CCND1 [PMID 9705214, 16054388, 19838210]; CCNE1 [PMID 16054388, 23624423]; CCNG2 [PMID 16054388, 22596188]; CD58 [PMID 16054388, 27156127]; CDC14A [PMID 16054388, 27156127]; CDK2 [PMID 9705214, 16054388]; CDK4 [PMID 9705214, 16054388]; CDKN1A [PMID 9705214, 16054388, 20696891, 23684557]; CEBPB [PMID 16054388, 17395694]; CHD9 [PMID 16054388, 29389661]; CHRNA3 [PMID 11711029, 16054388]; CHRNA4 [PMID 11517245, 16054388]; CHRNB2 [PMID 11517245, 16054388]; CHRNB4 [PMID 11711029, 16054388]; CNOT1 [PMID 16054388, 29389661]; COG3 [PMID 16054388, 27156127].
HSD17B4 changes the state of COMT [PMID 16054388, 30684530]; CREBBP [PMID 16054388, 16417649, 17872375, 19620290, 19698761, 24771768 and 5 more]; CTNNB1 [PMID 16054388, 26990689, 27156127]; CTSD [PMID 2278856, 7498097, 7909315, 8384872, 8385571, 16054388 and 3 more]; CXCL12 [PMID 16054388, 20549624]; CXCL8 [PMID 16054388, 16517565, 19401270, 27239218]; CYC1 [PMID 16054388, 27156127]; CYP19A1 [PMID 16039845, 16054388]; CYP1A1 [PMID 15026081, 15837795, 15964790, 16054388, 16675542, 22235307 and 2 more]; CYP1A2 [PMID 16054388, 27966929]; CYP1B1 [PMID 16054388, 19563207, 22071320, 24299737, 27966929]; CYP2A6 [PMID 16054388, 17646279]; CYP2C9 [PMID 16054388, 21768169]; CYP3A4 [PMID 9047321, 16054388, 27966929]; DEK [PMID 16054388, 23071688]; DHRS9 [PMID 16054388, 20404318]; DHX30 [PMID 16054388, 29389661]; DNAJA3 [PMID 16054388, 27156127]; DNAJB11 [PMID 16054388, 27156127]; DNMT1 [PMID 16054388, 20631324, 32986415]; DNMT3B [PMID 16054388, 30684530]; DYSF [PMID 16054388, 27156127]; E2F1 [PMID 16054388, 28880708]; EDN1 [PMID 16054388, 21795739]; EFHD2 [PMID 16054388, 27156127].
HSD17B4 changes the state of EFR3A [PMID 16054388, 27156127]; EGFR [PMID 16054388, 31468104]; EIF2S1 [PMID 16054388, 27156127]; ENAH [PMID 16054388, 27156127]; EP300 [PMID 16054388, 16489025, 23665804, 24771768, 25088689, 25725483 and 4 more]; ESR1 [PMID 8858116, 9048584, 9168004, 9391166, 9439733, 9460653 and 203 more]; ESR2 [PMID 8650195, 9492041, 10619402, 10964929, 11014220, 11258963 and 62 more]; ESRRG [PMID 16054388, 22935422]; EZH2 [PMID 16054388, 25088689]; FAS [PMID 16054388, 19139166]; FHL2 [PMID 15666801, 16054388]; FLNC [PMID 16054388, 27156127]; FLT1 [PMID 16054388, 19828145]; FOS [PMID 16054388, 17157789, 25969534]; FOXM1 [PMID 16054388, 20208560]; FOXO1 [PMID 16054388, 21768169]; G6PC1 [PMID 16054388, 21768169]; GH1 [PMID 15772906, 16054388]; GIPC1 [PMID 16054388, 27156127]; GLUD1 [PMID 16054388, 27156127]; GNA12 [PMID 16054388, 27156127]; GNAQ [PMID 16054388, 23665804, 27156127, 29389661, 32088792]; GNB3 [PMID 16054388, 27156127]; GNRH1 [PMID 10566683, 16054388]; GPC4 [PMID 16054388, 27156127].
HSD17B4 changes the state of GPER1 [PMID 16054388, 17088055, 21300668, 25616260, 28858478, 29790728]; GPS2 [PMID 16054388, 19858209]; GREB1 [PMID 16054388, 20068169, 20846786, 23019147, 23583297, 24299737 and 2 more]; GSK3B [PMID 16054388, 26990689]; GSN [PMID 16054388, 29389661]; H1-3 [PMID 16054388, 27156127]; H19 [PMID 16054388, 17962382]; HDAC1 [PMID 16054388, 16489025, 30684530]; HELZ2 [PMID 16054388, 29389661, 32088792]; HNF4A [PMID 16054388, 21768169]; HOXA10 [PMID 15236964, 15890768, 16054388]; HOXB9 [PMID 16054388, 27182052]; HOXC6 [PMID 16054388, 25725483]; HR [PMID 16054388, 29389661]; HSD11B1 [PMID 16054388, 25526675]; HSD17B10 [PMID 16054388, 27156127]; HSD17B2 [PMID 16054388, 21972996]; HSDL2 [PMID 16054388, 25526675]; HSF2 [PMID 16054388, 17395694]; HSPA7 [PMID 16054388, 27156127]; HSPB1 [PMID 11174852, 16054388, 19698761]; HSPB8 [PMID 16054388, 22071320, 31614463]; HSPH1 [PMID 16054388, 31614463]; HTR1A [PMID 16054388, 21990073]; IDH3A [PMID 16054388, 27156127].
HSD17B4 changes the state of IGF1 [PMID 15809018, 16054388, 17872375, 19920132]; IGF1R [PMID 16024245, 16054388, 19815064, 23094148]; IGF2 [PMID 16037384, 16054388]; IGFBP1 [PMID 16054388, 20085912]; IGFBP2 [PMID 15809018, 16054388]; IGFBP3 [PMID 15809018, 16054388, 16368782]; IL11 [PMID 16054388, 20074812]; IL12A [PMID 16054388, 20130130]; IL12B [PMID 16054388, 20130130]; IL1B [PMID 16054388, 16934544]; IL1RN [PMID 16054388, 16934544]; IL6 [PMID 12538720, 15528032, 15983630, 16054388, 17266178, 17532054 and 4 more]; ILK [PMID 16054388, 29389661, 32088792]; INF2 [PMID 16054388, 27156127]; INHBA [PMID 16054388, 17636213]; IRS1 [PMID 16054388, 19435893]; ITGB3BP [PMID 16054388, 29389661]; JMJD1C [PMID 16054388, 29389661]; JPT2 [PMID 16054388, 27156127]; JUN [PMID 16054388, 17088408, 17395694, 25969534]; JUND [PMID 16054388, 23019147]; KARS1 [PMID 16054388, 27156127]; KAT2B [PMID 16054388, 24771768]; KAT5 [PMID 16054388, 29389661, 32088792]; KHDRBS2 [PMID 16054388, 27156127].
HSD17B4 changes the state of KLK3 [PMID 15950459, 16054388]; KLRC1 [PMID 16054388, 17962382]; KLRC3 [PMID 16054388, 17395694]; KMT2B [PMID 16054388, 29389661]; KMT2C [PMID 16054388, 25088689, 25725483, 27182052]; KMT2D [PMID 16054388, 25088689, 32088792]; KRT19 [PMID 16054388, 20160136]; KRT28 [PMID 16054388, 27156127]; KRT33B [PMID 16054388, 27156127]; L1CAM-AS1 [PMID 16054388, 27156127]; LCN2 [PMID 16054388, 19698761]; LCOR [PMID 16054388, 23665804, 29389661, 32088792]; LHB [PMID 909588, 3299987, 16054388, 16614383, 17629525]; LHX4 [PMID 16054388, 31614463]; LLGL2 [PMID 16054388, 17962382]; LMNB2 [PMID 16054388, 27156127]; LRRFIP1 [PMID 16054388, 27156127]; MAGOH [PMID 16054388, 27156127]; MAP4K3 [PMID 16054388, 23019147]; MBD2 [PMID 16054388, 20631324, 30684530]; MED1 [PMID 15650019, 16054388, 29389661, 32088792]; MED25 [PMID 16054388, 27273787]; MEN1 [PMID 16054388, 29389661]; MGMT [PMID 16054388, 29389661]; MIR21 [PMID 16054388, 25969534].
HSD17B4 changes the state of MIR34B [PMID 16054388, 22113133]; MMP1 [PMID 16054388, 17157789]; MMP2 [PMID 16054388, 36142876]; MMP3 [PMID 16009159, 16054388]; MMP7 [PMID 16009159, 16054388]; MMP9 [PMID 16054388, 20951759]; MT-ATP6 [PMID 16054388, 21034808]; MTA1 [PMID 16054388, 29389661]; MYC [PMID 16054388, 17157789, 19698761, 23071688]; MYH10 [PMID 16054388, 16901965]; N4BP3 [PMID 16054388, 27156127]; NCOA1 [PMID 10964929, 15236964, 15650019, 16054388, 16489025, 16819505 and 12 more]; NCOA2 [PMID 10964929, 15084758, 16054388, 17395694, 17872375, 19838210 and 7 more]; NCOA3 [PMID 16054388, 17157789, 17395694, 17872375, 17910454, 18997820 and 10 more]; NCOA6 [PMID 16054388, 23665804, 29389661, 32088792]; NCOR1 [PMID 16054388, 17157789, 17872375, 19698761, 19858209, 20696891 and 3 more]; NCOR2 [PMID 16054388, 19698761]; NDUFS3 [PMID 16054388, 27156127]; NELFB [PMID 16054388, 23665804, 29389661, 32088792]; NEMF [PMID 16054388, 27156127]; NFKB1 [PMID 10614622, 16054388]; NFKBIB [PMID 16054388, 29389661, 32088792]; NKD1 [PMID 16054388, 17962382]; NMNAT1 [PMID 16054388, 24771768]; NOTCH1 [PMID 16054388, 19838210].
HSD17B4 changes the state of NR0B1 [PMID 16054388, 29389661, 32088792]; NR0B2 [PMID 16054388, 29389661, 32088792]; NR1I2 [PMID 15650019, 16054388, 16054614, 21291553, 22223399, 33049310]; NR1I3 [PMID 16054388, 21768169]; NR3C1 [PMID 16054388, 23183181]; NRBF2 [PMID 16054388, 29389661]; NRIP1 [PMID 16054388, 22071320, 23383871, 23665804, 29389661, 32088792]; NSD1 [PMID 16054388, 29389661, 32088792]; NTPCR [PMID 16054388, 27156127]; P2RX4 [PMID 16054388, 27156127]; PABPN1 [PMID 16054388, 27156127]; PAK6 [PMID 16054388, 29389661, 32088792]; PAPSS1 [PMID 16054388, 27156127]; PARP1 [PMID 16054388, 21732360, 21990073]; PCK1 [PMID 16054388, 21768169]; PDGFA [PMID 15866426, 16054388]; PDGFB [PMID 15866426, 16054388]; PDK3 [PMID 16054388, 27156127]; PELP1 [PMID 16054388, 23665804, 29389661, 32088792]; PGAM4 [PMID 16054388, 27156127]; PGR [PMID 7414049, 8812239, 16054388, 25752796]; PHB2 [PMID 16054388, 18997820]; PIAS1 [PMID 15666801, 16054388]; PLAT [PMID 3119194, 16054388]; PLEKHG3 [PMID 16054388, 27156127].
HSD17B4 changes the state of PNRC1 [PMID 16054388, 29389661, 32088792]; PNRC2 [PMID 16054388, 23665804]; POLR2A [PMID 16054388, 25725483, 27182052]; POU5F1 [PMID 16054388, 22132214, 27551335]; PPARA [PMID 16054388, 29134746]; PPARGC1A [PMID 16054388, 29389661, 32088792]; PPARGC1B [PMID 16054388, 29389661]; PPRC1 [PMID 16054388, 23665804, 29389661, 32088792]; PRAME [PMID 16054388, 23665804, 29389661, 32088792]; PRKCE [PMID 16054388, 31614463]; PRL [PMID 3141044, 9112368, 10652244, 12030773, 15811834, 15950373 and 12 more]; PROX1 [PMID 16054388, 29389661, 32088792]; PSME3 [PMID 16054388, 27156127]; PTGS2 [PMID 16054388, 17872375]; PTHLH [PMID 9790998, 16054388]; PTK2 [PMID 9860891, 11335189, 11583108, 11875334, 12387416, 12402979 and 52 more]; PUF60 [PMID 16054388, 27156127]; RABEP1 [PMID 16054388, 27156127]; RB1 [PMID 16054388, 28880708]; RBBP7 [PMID 16054388, 27156127]; RBL2 [PMID 16054388, 29389661]; RCOR1 [PMID 16054388, 24771768]; RELA [PMID 10614622, 16054388, 24771768]; RFFL [PMID 16054388, 27156127]; RORA [PMID 16054388, 21359227].
HSD17B4 changes the state of SCAND1 [PMID 16054388, 32088792]; SEMG1 [PMID 16054388, 27156127]; SERPINB9 [PMID 14617632, 16054388]; SF1 [PMID 16054388, 27156127]; SHBG [PMID 15081833, 15556074, 16054388, 25349334]; SHC1 [PMID 16024245, 16054388, 23094148]; SIN3A [PMID 16054388, 19620290]; SIRT1 [PMID 16054388, 24771768]; SIRT2 [PMID 16054388, 24771768]; SLC25A1 [PMID 16054388, 27156127]; SLC30A9 [PMID 16054388, 23665804, 29389661]; SMC4 [PMID 16054388, 27156127]; SMPDL3B [PMID 16054388, 27156127]; SMYD1 [PMID 16054388, 27156127]; SNRPF [PMID 16054388, 27156127]; SOCS3 [PMID 16054388, 16055089]; SORBS1 [PMID 16054388, 27156127]; SP1 [PMID 16054388, 16675542, 17088408, 23733894]; SPAG1 [PMID 16054388, 27156127]; SPATA13 [PMID 16054388, 17962382]; SPTB [PMID 16054388, 27156127]; SRA1 [PMID 16054388, 34499926]; SRC [PMID 16054388, 31468104]; SRPRB [PMID 16054388, 27156127]; STUB1 [PMID 16037132, 16054388].
HSD17B4 changes the state of SULT1E1 [PMID 16054388, 23959441]; SULT2A1 [PMID 16054388, 24059442]; TFF1 [PMID 8168101, 14617632, 16054388, 16972788, 17157789, 17872378 and 10 more]; TFF2 [PMID 16054388, 20696891]; TGFB1 [PMID 16054388, 16403803]; TGFB1I1 [PMID 16054388, 29389661]; THEM6 [PMID 16054388, 27156127]; THRAP3 [PMID 16054388, 27156127]; THRB [PMID 16054388, 33049310]; TMEM121B [PMID 16054388, 17962382, 20404318]; TMEM205 [PMID 16054388, 27156127]; TNF [PMID 15866426, 16054388, 27239218, 32328699]; TOMM70 [PMID 16054388, 27156127]; TP53 [PMID 16054388, 22113133]; TRAF6 [PMID 16054388, 29625166]; TRERF1 [PMID 16054388, 29389661]; TRIM2 [PMID 16054388, 27156127]; TRIM24 [PMID 16054388, 32088792]; TRIP4 [PMID 16054388, 32088792]; TRRAP [PMID 16054388, 23665804, 32088792]; TSC22D3 [PMID 16054388, 23183181]; TSFM [PMID 16054388, 27156127]; TSKU [PMID 16054388, 22071320]; TTF1 [PMID 16054388, 19698761]; TUBB2A [PMID 16054388, 27156127].
HSD17B4 changes the state of TXNRD1 [PMID 16054388, 23665804, 29389661, 32088792]; UBE2I [PMID 15666801, 16054388]; UBE3A [PMID 16054388, 23665804, 29389661]; VDR [PMID 16054388, 17088408]; VEGFA [PMID 16054388, 17289903, 18252963, 19828145, 30851587]; VIM [PMID 16054388, 27156127]; WIPI1 [PMID 16054388, 29389661, 32088792]; WWC1 [PMID 16054388, 31614463]; XBP1 [PMID 16054388, 20068169, 25721606]; ZNHIT3 [PMID 16054388, 29389661, 32088792].
HSD17B4 controls consumption of 17alpha-hydroxypregnenolone [PMID 16054388]; 17beta-estradiol [PMID 16054388]; androgen [PMID 16054388]; androst-5-ene-3beta,17beta-diol [PMID 16054388]; dehydroepiandrosterone [PMID 16054388]; estrone [PMID 16054388].
HSD17B4 controls production of 17beta-estradiol [PMID 16054388]; androst-5-ene-3beta,17beta-diol [PMID 16054388]; dehydroepiandrosterone [PMID 16054388]; estrone [PMID 16054388].
HSD17B4 has its expression controlled by FGF2 [PMID 37664457].
HSD17B4 is affected by 1-chloro-2,4-dinitrobenzene; 17beta-hydroxy-17-methylestra-4,9,11-trien-3-one [PMID 17220478]; 2,2',4,4'-Tetrabromodiphenyl ether [PMID 18248924]; 2,3,7,8-tetrabromodibenzodioxine [PMID 17447562]; 2,4,6-trichlorophenol [PMID 21296122]; 2,4-dibromophenol [PMID 17447562]; 2,6-dibromophenol [PMID 17447562]; 2-bromophenol [PMID 17447562]; 2-methylcholine [PMID 21179406]; 4,4'-sulfonyldiphenol [PMID 34186270]; 4-bromophenyl 2,4-dibromophenyl ether [PMID 18248924]; 4-nitro-m-cresol [PMID 18336853]; 8-Br-cAMP [PMID 18336853]; Arsenic [PMID 25304211]; Arsenic Trioxide [PMID 25419056]; Bisphenol B [PMID 34186270]; CGP 52608 [PMID 28238834]; CH-223191 [PMID 28655636]; Cuprizon [PMID 34122009]; FR900359 [PMID 37730182]; N(alpha)-methyl-L-tryptophan [PMID 31054353]; Resveratrol [PMID 23557933]; acrolein [PMID 32699268]; aflatoxin B1 [PMID 27153756]; alpha-pinene [PMID 32699268].
HSD17B4 is affected by aminoglutethimide [PMID 16935330]; aristolochic acid A [PMID 33212167]; atrazine [PMID 22378314]; benzatropine [PMID 34122009]; benzofurans [PMID 17447562]; bisphenol A [PMID 34186270, 37567409]; bisphenol F [PMID 34186270]; cadmium atom [PMID 35301059]; carbamazepine [PMID 25979313]; cisplatin [PMID 27392435]; colforsin daropate hydrochloride [PMID 16935330, 20726872, 22446829]; copper(II) sulfate [PMID 19549813]; cyclosporin A [PMID 19770486, 20106945, 23830897]; dicrotophos [PMID 28302478]; fenofibrate [PMID 17118139, 25572481]; flame retardant [PMID 17447562, 18248924]; gallic acid [PMID 34408198]; haloperidol [PMID 34122009]; ivermectin [PMID 32959892]; ketoconazole [PMID 16935330]; lead(0) [PMID 19921347]; menadione [PMID 20044591]; methotrexate [PMID 17400583]; nickel atom [PMID 23195993]; ozone [PMID 32699268, 35430440].
HSD17B4 is affected by paracetamol [PMID 25704631, 29067470, 33387578]; pentachlorophenol [PMID 21296122]; perfluoroheptanoic acid [PMID 23567314]; perfluorohexanesulfonic acid [PMID 23567314]; perfluorooctane-1-sulfonic acid [PMID 18692542, 19162173, 19429403, 20936131, 23074026, 23567314]; perfluorooctanoic acid [PMID 17681415, 18467677, 20118188, 20936131, 23567314, 28511854]; quercetin [PMID 21632981]; sunitinib [PMID 31533062]; urethane [PMID 28818685]; valproic acid [PMID 20726872, 25979313]; volatile organic compound [PMID 32699268].
HSD17B4 is in a complex with NDRG1; RORA.